Pathway figure: Predicted pathway of l-Trp synthesis
Paper: Improving pathway prediction accuracy of constraints-based metabolic network models by treating enzymes as microcompartments. Xue Yang, et al. Synth Syst Biotechnol. 2023 Dec;8(4):NA. PMC10514394, F4
Candidate Homo sapiens genes, from OCR of the figure and alias matching: MAEA, PHGDH, ATP8A2, ADCY1, ADCY2, ADCY3, ADCY4, ADCY5, ADCY6, ADCY7, ADCY8, ADCY9, ADCY10, GLUL, DECR1, PAEP, PREP, PTPN22, APRT, MFAP1

Caption: Predicted pathway of l-Trp synthesis. The revised reactions are indicated by red arrows, and the metabolites at the end of sub-pathway branches are indicated by a green background. The unit of the flux value is mmol/gDW/h (blue, on top), the unit of the enzyme cost is mg/gDW (purple, in the middle), and the unit of the maximal thermodynamic driving force is kJ/mol (orange, at the bottom). The upper limit of the glucose uptake rate was 10 mmol/gDW/h.
